Participants:
- (14S,15R)-epoxy-(5Z,8Z,11Z)-eicosatrienoate [(14S,15R)-EET(1−)]: CHEBI:131964; formula C20H31O3, charge -1; SMILES CCCCC[C@H]1O[C@H]1C/C=C\C/C=C\C/C=C\CCCC(=O)[O-]
- H2O [water]: CHEBI:15377; formula H2O, charge 0; SMILES O
- (14R,15R)-dihydroxy-(5Z,8Z,11Z)-eicosatrienoate [(5Z,8Z,11Z,14R,15R)-14,15-dihydroxyicosatrienoate]: CHEBI:138003; formula C20H33O4, charge -1; SMILES CCCCC[C@@H](O)[C@H](O)C/C=C\C/C=C\C/C=C\CCCC(=O)[O-]
Reaction SMILES (left to right): CCCCC[C@H]1O[C@H]1C/C=C\C/C=C\C/C=C\CCCC(=O)[O-].[H]O[H]>>CCCCC[C@@H](O)[C@H](O)C/C=C\C/C=C\C/C=C\CCCC(=O)[O-]
Status: approved, chemically balanced.

Enzymes curated in Swiss-Prot (3 proteins, 3 organisms):
- Mus musculus (Mouse): Ephx2, Bifunctional epoxide hydrolase 2 (P34914; physiological direction left-to-right; experimental; PMID:7840649)
- Homo sapiens (Human): EPHX2, Bifunctional epoxide hydrolase 2 (P34913; physiological direction left-to-right; by similarity)
- Rattus norvegicus (Rat): Ephx2, Bifunctional epoxide hydrolase 2 (P80299; physiological direction left-to-right; by similarity)

Literature: PMID:7840649

These participants make up RHEA:53992: (14S,15R)-epoxy-(5Z,8Z,11Z)-eicosatrienoate + H2O = (14R,15R)-dihydroxy-(5Z,8Z,11Z)-eicosatrienoate
Gene Ontology function: GO:0004301 epoxide hydrolase activity
Specific form of: 14,15-epoxy-(5Z,8Z,11Z)-eicosatrienoate + H2O = 14,15-dihydroxy-(5Z,8Z,11Z)-eicosatrienoate (RHEA:44040)
